superpathway of acylsucrose biosynthesis (cultivated tomato)

Organisms with evidence: Solanum lycopersicum, Solanum pennellii
Source: MetaCyc
The source copy stores no step order; order and directions below are inferred from shared metabolites.

Reaction steps:
1. sucrose + isovaleryl-CoA => 4-(3-methylbutanoyl)sucrose + coenzyme A (EC 2.3.1.-; RXN18C3-25)
   enzyme: sucrose 4-O-isovaleryltransferase, gene not recorded (protein sucrose 4-O-acyltransferase)
   enzyme: sucrose 4-isovaleroyltransferase [Solanum lycopersicum], encoded by ASAT1
   enzyme: sucrose 4-isovaleroyltransferase [Solanum pennellii], encoded by ASAT1
2. 4-(3-methylbutanoyl)sucrose + 2-methylbutanoyl-CoA => 3-(2-methylbutanoyl)-4-(3-methylbutanoyl)sucrose + coenzyme A (EC 2.3.1.-; RXN18C3-31)
   enzyme: sucrose 4-isovalerate-3-O-2-methyl-butyryltransferase, gene not recorded (protein sucrose 4-isovalerate-3-O-acyltransferase)
   enzyme: sucrose-4-isovalerate-3-(2-methylbutanoyl)transferase [Solanum lycopersicum], encoded by ASAT2
   enzyme: sucrose-4-isovalerate-3-(2-methylbutanoyl)transferase [Solanum pennellii], encoded by ASAT2
3. 3-(2-methylbutanoyl)-4-(3-methylbutanoyl)sucrose + isovaleryl-CoA => 3-(2-methylbutanoyl)-3',4-di(3-methylbutanoyl)sucrose + coenzyme A (EC 2.3.1.-; RXN18C3-34)
   enzyme: sucrose 3-(2-methyl)butyryl-4-isovaleroyl-3'-isovaleroyltransferase [Solanum lycopersicum], encoded by ASAT3 (Solyc11g067270.1)
   enzyme: sucrose 3-(2-methyl)butyryl-4-isovaleroyl-3'-isovaleroyltransferase, encoded by ASAT3-P (A0A0B5J4N5), ASAT3-F (A0A0B5J4M4), ASAT3-P (A0A0B5JC22), ASAT3-F (A0A0B5J050)
   enzyme: sucrose 3-(2-methyl)butyryl-4-isovaleroyl-3'-isovaleroyltransferase, encoded by ASAT3-F (A0A0B5J056); inhibited by isovaleryl-CoA
4. 3-(2-methylbutanoyl)-3',4-di(3-methylbutanoyl)sucrose + acetyl-CoA => 2-acetyl-3-(2-methylbutanoyl)-3',4-di(3-methylbutanoyl)sucrose + coenzyme A (EC 2.3.1.-; RXN18C3-36)
   enzyme: sucrose 3-(2-methyl)butyryl-4-isovaleroyl-3'-isovaleroyl-2-acetyltransferase [Solanum lycopersicum], encoded by ASAT4 (I6SJM2)
5. 4-(3-methylbutanoyl)sucrose + lauroyl-CoA => 3-dodecanoyl-4-(3-methylbutanoyl)sucrose + coenzyme A (EC 2.3.1.-; RXN18C3-33)
   enzyme: sucrose 4-isovalerate-3-O-lauroyltransferase, gene not recorded (protein sucrose 4-isovalerate-3-O-acyltransferase); inhibited by lauroyl-CoA
   enzyme: sucrose 4-isovalerate-3-O-lauroyltransferase, gene not recorded (protein sucrose 4-isovalerate-3-O-acyltransferase)
   enzyme: sucrose-4-isovalerate-4-lauroyltransferase [Solanum lycopersicum], encoded by ASAT2
   enzyme: sucrose-4-isovalerate-4-lauroyltransferase [Solanum pennellii], encoded by ASAT2
   follows step 1
6. 3-dodecanoyl-4-(3-methylbutanoyl)sucrose + isovaleryl-CoA => 3-dodecanoyl-3',4-di(3-methylbutanoyl)sucrose + coenzyme A (EC 2.3.1.-; RXN18C3-35)
   enzyme: sucrose 3-lauroyl-4-isovaleroyl-3'-isovaleroyltransferase [Solanum lycopersicum], encoded by ASAT3 (Solyc11g067270.1)
7. 3-dodecanoyl-4-(3-methylbutanoyl)sucrose + 2-methylbutanoyl-CoA => 3-dodecanoyl-3',4-di(3-methylbutanoyl)sucrose + coenzyme A (EC 2.3.1.-; RXN18C3-48)
   enzyme: sucrose 3-lauroyl-4-isovaleroyl-3'-(2-methyl)butyryltransferase [Solanum lycopersicum], encoded by ASAT3 (Solyc11g067270.1)
   follows step 5
8. 3-dodecanoyl-3',4-di(3-methylbutanoyl)sucrose + acetyl-CoA => 2-acetyl-3-dodecanoyl-3',4-di(3-methylbutanoyl)sucrose + coenzyme A (EC 2.3.1.-; RXN18C3-37)
   enzyme: sucrose 3-lauroyl-4-isovaleroyl-3'-isovaleroyl-2-acetyltransferase [Solanum lycopersicum], encoded by ASAT4 (I6SJM2)
   follows step 6
9. 4-(3-methylbutanoyl)sucrose + isobutanoyl-CoA => 3-isobutanoyl-4-(3-methylbutanoyl)sucrose + coenzyme A (EC 2.3.1.-; RXN18C3-29)
   enzyme: sucrose 4-isovalerate-3-O-isobutyryltransferase, gene not recorded (protein sucrose 4-isovalerate-3-O-acyltransferase)
   enzyme: sucrose-4-isovalerate-3-isobutanoyltransferase [Solanum lycopersicum], encoded by ASAT2
   enzyme: sucrose-4-isovalerate-3-isobutanoyltransferase [Solanum pennellii], encoded by ASAT2
   follows step 1
10. 3-isobutanoyl-4-(3-methylbutanoyl)sucrose + isovaleryl-CoA => 3-isobutanoyl-3',4-di(3-methylbutanoyl)sucrose + coenzyme A (EC 2.3.1.-; RXN18C3-38)
   enzyme: sucrose 3-isobutyryl-4-isovaleroyl-3'-isovaleryltransferase [Solanum lycopersicum], encoded by ASAT3 (Solyc11g067270.1)
11. 3-isobutanoyl-3',4-di(3-methylbutanoyl)sucrose + acetyl-CoA => 2-acetyl-3-isobutanoyl-3',4-di(3-methylbutanoyl)sucrose + coenzyme A (EC 2.3.1.-; RXN18C3-40)
   enzyme: sucrose 3-isobutyryl-4-isovaleroyl-3'-isovaleroyl-2-acetyltransferase [Solanum lycopersicum], encoded by ASAT4 (I6SJM2)
12. 4-(3-methylbutanoyl)sucrose + decanoyl-CoA => 3-decanoyl-4-(3-methylbutanoyl)sucrose + coenzyme A (EC 2.3.1.-; RXN18C3-32)
   enzyme: sucrose 4-isovalerate-3-O-decanoyltransferase, gene not recorded (protein sucrose 4-isovalerate-3-O-acyltransferase)
   enzyme: sucrose-4-isovalerate-3-decanoyltransferase [Solanum lycopersicum], encoded by ASAT2
   enzyme: sucrose-4-isovalerate-3-decanoyltransferase [Solanum pennellii], encoded by ASAT2
   follows step 1
13. 3-decanoyl-4-(3-methylbutanoyl)sucrose + isovaleryl-CoA => 3-decanoyl-3',4-di(3-methylbutanoyl)sucrose + coenzyme A (EC 2.3.1.-; RXN18C3-39)
   enzyme: sucrose 3-decanoyl-4-isovaleroyl-3'-isovaleryltransferase [Solanum lycopersicum], encoded by ASAT3 (Solyc11g067270.1)
14. 3-decanoyl-3',4-di(3-methylbutanoyl)sucrose + acetyl-CoA => 2-acetyl-3-decanoyl-3',4-di(3-methylbutanoyl)sucrose + coenzyme A (EC 2.3.1.-; RXN18C3-41)
   enzyme: sucrose 3-decanoyl-4-isovaleroyl-3'-isovaleroyl-2-acetyltransferase [Solanum lycopersicum], encoded by ASAT4 (I6SJM2)
15. 3-dodecanoyl-4-(3-methylbutanoyl)sucrose + acetyl-CoA => 3'-acetyl-3-dodecanoyl-4-(3-methylbutanoyl)sucrose + coenzyme A (EC 2.3.1.-; RXN18C3-47)
   enzyme: sucrose 3-lauroyl-4-isovaleroyl-3'-acetyltransferase [Solanum lycopersicum], encoded by ASAT3 (Solyc11g067270.1)
   follows step 5
16. 3-dodecanoyl-4-(3-methylbutanoyl)sucrose + isobutanoyl-CoA => 3-dodecanoyl-3'-isobutanoyl-4-(3-methylbutanoyl)sucrose + coenzyme A (EC 2.3.1.-; RXN18C3-49)
   enzyme: sucrose 3-lauroyl-4-isovaleroyl-3'-isobutyryltransferase [Solanum lycopersicum], encoded by ASAT3 (Solyc11g067270.1)
   follows step 5
17. 4-(3-methylbutanoyl)sucrose + isovaleryl-CoA => 3,4-di(3-methylbutanoyl)sucrose + coenzyme A (EC 2.3.1.-; RXN18C3-30)
   enzyme: sucrose 4-isovalerate-3-O-isovaleryltransferase, gene not recorded (protein sucrose 4-isovalerate-3-O-acyltransferase)
   enzyme: sucrose-4-isovalerate-3-isovaleoyltransferase [Solanum lycopersicum], encoded by ASAT2
   enzyme: sucrose-4-isovalerate-3-isovaleoyltransferase [Solanum pennellii], encoded by ASAT2
   follows step 1
18. sucrose + isobutanoyl-CoA => 4-(isobutanoyl)sucrose + coenzyme A (EC 2.3.1.-; RXN18C3-24)
   enzyme: sucrose 4-O-isobutyryltransferase, gene not recorded (protein sucrose 4-O-acyltransferase); inhibited by lauroyl-CoA
   enzyme: sucrose 4-O-isobutyryltransferase, gene not recorded (protein sucrose 4-O-acyltransferase)
   enzyme: sucrose 4-isobutanoyltransferase [Solanum lycopersicum], encoded by ASAT1
   enzyme: sucrose 4-isobutanoyltransferase [Solanum pennellii], encoded by ASAT1
19. sucrose + 2-methylbutanoyl-CoA => 4-(2-methylbutanoyl)sucrose + coenzyme A (EC 2.3.1.-; RXN18C3-26)
   enzyme: sucrose 4-O-2-methyl-butyryltransferase, gene not recorded (protein sucrose 4-O-acyltransferase)
   enzyme: sucrose 4-2-methylbutanoyltransferase [Solanum lycopersicum], encoded by ASAT1
   enzyme: sucrose 4-2-methylbutanoyltransferase [Solanum pennellii], encoded by ASAT1
20. sucrose + decanoyl-CoA => 4-decanoylsucrose + coenzyme A (EC 2.3.1.-; RXN18C3-27)
   enzyme: sucrose 4-O-decanoyltransferase, gene not recorded (protein sucrose 4-O-acyltransferase)
   enzyme: sucrose 4-decanoyltransferase [Solanum lycopersicum], encoded by ASAT1
   enzyme: sucrose 4-decanoyltransferase [Solanum pennellii], encoded by ASAT1
21. sucrose + lauroyl-CoA => 4-dodecanoylsucrose + coenzyme A (EC 2.3.1.-; RXN18C3-28)
   enzyme: sucrose 4-O-lauroyltransferase, gene not recorded (protein sucrose 4-O-acyltransferase)
   enzyme: sucrose 4-lauroyltransferase [Solanum lycopersicum], encoded by ASAT1
   enzyme: sucrose 4-lauroyltransferase [Solanum pennellii], encoded by ASAT1

Genes (6): ASAT1, ASAT2, ASAT3, ASAT3-P, ASAT3-F, ASAT4

Identifier: PWY18C3-12
Pathway class: Acylsugar biosynthesis
Sub-pathways: tetraacylsucrose biosynthesis (Solanum); triacylsucrose biosynthesis (Solanum); diacylsucrose biosynthesis (Solanum); monoacylsucrose biosynthesis (Solanum)
Linked pathways: sucrose -> sucrose biosynthesis II -> sucrose biosynthesis I (from photosynthesis)
Expected taxonomic range: Solanaceae
Expected taxonomic range: Solanaceae
